MNXR105182: Transport of L-Valine into the intestinal cells by ATB0 transporter

Reaction: L-valine (MNXM199) [side 1] + 2 Na(+) (MNXM27) [side 1] + chloride (MNXM735978) [side 1] = L-valine (MNXM199) [side 2] + 2 Na(+) (MNXM27) [side 2] + chloride (MNXM735978) [side 2]
Mass and charge balanced. Transport between compartments.

The same reaction in each source database:
- BiGG VALATB0tc (Transport of L-Valine into the intestinal cells by ATB0 transporter): Chloride [cytosol] + 2 Sodium [cytosol] + L-Valine [cytosol] = Chloride [extracellular] + 2 Sodium [extracellular] + L-Valine [extracellular]
- Rhea 71307: L-valine(out) + chloride(out) + 2 Na(+)(out) = L-valine(in) + chloride(in) + 2 Na(+)(in)
- VMH VALATB0tc: 2 Sodium [extracellular] + Chloride [extracellular] + L-valine [extracellular] => 2 Sodium [cytosol] + Chloride [cytosol] + L-valine [cytosol]
